KIF2C (kinesin family member 2C)
Signalling relations curated in SPIKE. Organism: Homo sapiens.

- Upstream: AURKB activates (+) KIF2C by phosphorylation [Marumoto 2005, PMID 15630414] [Lan 2004, PMID 14972678]
- Upstream: ATM regulates (effect not stated) KIF2C by phosphorylation [Matsuoka 2007, PMID 17525332]